PSG5 (pregnancy specific beta-1-glycoprotein 5)
Signalling relations curated in SPIKE. Organism: Homo sapiens.

Interacts with: PRPF40A (IP) [PMID 15231748, 16713569]